olomoucine II
Homo sapiens, Comparative Toxicogenomics Database, MeSH C475587

Olomoucine II results in decreased activity of protein:
- CDK7, CDK9 (PMID 16003486)

Olomoucine II results in increased expression of protein:
- CDKN1A, TP53 (PMID 16003486)

Interactions in context:
- olomoucine II binds to and results in decreased activity of CDK2 protein (PMID 16003486)
- olomoucine II promotes the reaction [RPL11 protein binds to and results in decreased activity of MDM2 protein] (PMID 16003486)
